L-proline biosynthesis in Arabidopsis thaliana (Mouse-ear cress)

Class: Amino-acid biosynthesis

Sub-pathway: L-glutamate 5-semialdehyde from L-glutamate
Step 1 of 2: Delta-1-pyrroline-5-carboxylate synthase A, gene P5CSA (At2g39800), UniProt P54887, EC 2.7.2.11, 1.2.1.41
  L-glutamate + ATP = L-glutamyl 5-phosphate + ADP [RHEA:14877]
  L-glutamate 5-semialdehyde + phosphate + NADP(+) = L-glutamyl 5-phosphate + NADPH + H(+) [RHEA:19541]
  Function: P5CS plays a key role in proline biosynthesis, leading to osmoregulation in plants.
Step 1 of 2: Delta-1-pyrroline-5-carboxylate synthase B, gene P5CSB (At3g55610), UniProt P54888, EC 2.7.2.11, 1.2.1.41
  L-glutamate + ATP = L-glutamyl 5-phosphate + ADP [RHEA:14877]
  L-glutamate 5-semialdehyde + phosphate + NADP(+) = L-glutamyl 5-phosphate + NADPH + H(+) [RHEA:19541]
  Function: P5CS plays a key role in proline biosynthesis, leading to osmoregulation in plants.
Step 2 of 2: Delta-1-pyrroline-5-carboxylate synthase A, gene P5CSA (At2g39800), UniProt P54887, EC 2.7.2.11, 1.2.1.41
  L-glutamate + ATP = L-glutamyl 5-phosphate + ADP [RHEA:14877]
  L-glutamate 5-semialdehyde + phosphate + NADP(+) = L-glutamyl 5-phosphate + NADPH + H(+) [RHEA:19541]
  Function: P5CS plays a key role in proline biosynthesis, leading to osmoregulation in plants.
Step 2 of 2: Delta-1-pyrroline-5-carboxylate synthase B, gene P5CSB (At3g55610), UniProt P54888, EC 2.7.2.11, 1.2.1.41
  L-glutamate + ATP = L-glutamyl 5-phosphate + ADP [RHEA:14877]
  L-glutamate 5-semialdehyde + phosphate + NADP(+) = L-glutamyl 5-phosphate + NADPH + H(+) [RHEA:19541]
  Function: P5CS plays a key role in proline biosynthesis, leading to osmoregulation in plants.

Sub-pathway: L-glutamate 5-semialdehyde from L-ornithine
Step 1 of 1: Ornithine aminotransferase, mitochondrial, gene DELTA-OAT (At5g46180), UniProt Q9FNK4, EC 2.6.1.13
  a 2-oxocarboxylate + L-ornithine = L-glutamate 5-semialdehyde + an L-alpha-amino acid [RHEA:13877] PMID:9576796
  Cofactors: pyridoxal 5'-phosphate
  Location: Mitochondrion matrix
  Function: Mediates degradation of arginine for nitrogen recycling. Plays a role in non-host disease resistance by regulating pyrroline-5-carboxylate metabolism-induced hypersensitive response.
  Evidence for the pathway: experimental (PMID:9576796)

Sub-pathway: L-proline from L-glutamate 5-semialdehyde
Step 1 of 1: Pyrroline-5-carboxylate reductase, gene PROC1 (At5g14800), UniProt P54904, EC 1.5.1.2
  L-proline + NADP(+) = (S)-1-pyrroline-5-carboxylate + NADPH + 2 H(+) [RHEA:14109]
  L-proline + NAD(+) = (S)-1-pyrroline-5-carboxylate + NADH + 2 H(+) [RHEA:14105]
  Location: Cytoplasm
